Curated chemical-gene interactions, Comparative Toxicogenomics Database
Organism: Homo sapiens

Interactions in context:
- BRCA1 protein results in decreased susceptibility to the compound (PMID 21707865)

Compound: iniparib (MeSH C090712)
